Type: small molecule
Organism: Homo sapiens

Curated causal relations that act on it:
- IYD (Iodotyrosine deiodinase 1) up-regulates the quantity of [this small molecule] by chemical modification.
  Evidence (PMID 28153798; Homo sapiens): MIT and DIT, which are deiodinated by iodotyrosine dehalogenase (DEHAL1) that seems to be present in the apical plasma membrane. MIT and DIT are liberated, and the deiodination of these molecules by DEHAL1 is important for providing a sustained source of intrathyroidal iodide.
- 3,5-diiodo-L-tyrosine (small molecule) up-regulates the quantity of [this small molecule] as its precursor.
  Evidence (PMID 28153798; Homo sapiens): MIT and DIT, which are deiodinated by iodotyrosine dehalogenase (DEHAL1) that seems to be present in the apical plasma membrane. MIT and DIT are liberated, and the deiodination of these molecules by DEHAL1 is important for providing a sustained source of intrathyroidal iodide.
- 3-iodo-L-tyrosine (small molecule) up-regulates the quantity of [this small molecule] as its precursor.
  Evidence (PMID 28153798; Homo sapiens): MIT and DIT, which are deiodinated by iodotyrosine dehalogenase (DEHAL1) that seems to be present in the apical plasma membrane. MIT and DIT are liberated, and the deiodination of these molecules by DEHAL1 is important for providing a sustained source of intrathyroidal iodide.
- TPO (Thyroid peroxidase) down-regulates the quantity of [this small molecule] by chemical modification.
  Evidence (PMID 16098474; Homo sapiens): TPO plays a key role in thyroid hormone synthesis by catalyzing both the iodination of tyrosine residues to form monoiodotyrosine (MIT) and diiodotyrosine (DIT) residues. The first step in the process of thyroid hormone synthesis is the binding of iodine to tyrosine residues in Tg, which yields MIT and DIT residues.

Regulated entity: L-tyrosine zwitterion
Identifier: CHEBI:58315